Reaction: (5Z,8Z,11Z,14Z)-eicosatetraenoate + NADPH = Eicosanal + NADP(+) + H2O
Not balanced or not checked.
Compounds:
- (5Z,8Z,11Z,14Z)-eicosatetraenoate (MNXM1107770; chebi:32395), C20H31O2, charge -1, SMILES CCCCC/C=C\C/C=C\C/C=C\C/C=C\CCCC(=O)[O-]
- NADPH (MNXM738702; chebi:57783), C21H26N7O17P3, charge -4, SMILES NC(=O)C1=CN([C@@H]2O[C@H](COP(=O)([O-])OP(=O)([O-])OC[C@H]3O[C@@H](N4C=NC5=C4N=CN=C5N)[C@H](OP(=O)([O-])[O-])[C@@H]3O)[C@@H](O)[C@H]2O)C=CC1
- Eicosanal (MNXM51868; chebi:196292), C20H40O, charge 0, SMILES CCCCCCCCCCCCCCCCCCCC=O
- NADP(+) (MNXM5; chebi:58349), C21H25N7O17P3, charge -3, SMILES NC(=O)C1=CC=C[N+]([C@@H]2O[C@H](COP(=O)([O-])OP(=O)([O-])OC[C@H]3O[C@@H](N4C=NC5=C4N=CN=C5N)[C@H](OP(=O)([O-])[O-])[C@@H]3O)[C@@H](O)[C@H]2O)=C1
- H2O (WATER; mnx:WATER), H2O, charge 0, SMILES [H]O[H]

The same reaction in each source database:
- ModelSEED: H2O + NADP + eicosanal = NADPH + 10 H+ + Arachidonate

Names: aldehyde dehydrogenase [NAD(P)+]; ALDEHYDE-DEHYDROGENASE-NADORNOP+-RXN.c.metaexp.ARACHIDONIC_ACID_CPD-7882_NADP_NADPH; ALDH; aldehyde:NAD(P)+ oxidoreductase; aldehyde dehydrogenase [NAD(P)(+)]
EC numbers: 1.2.1.5 (aldehyde dehydrogenase [NAD(P)(+)])
Source identifiers: ModelSEED rxn36375
MetaNetX MNXR181693
